Organism: Homo sapiens
Source: UniProt tissue, tissue

Members (6):
- ADAMTSL3, KCNIP2, MICA, PKHD1, RNASE4, TTBK1

Category: Cortical